Nibrozetone (USAN)
KEGG drug D12720

[Properties]
* Formula: C5H6BrN3O5
* Exact mass: 266.9491
* Mol weight: 268.02

[Efficacy]
* Anti-inflammatory, Antineoplastic

[Targets]
* NLRP3

[Pathways of the targets]
* Necroptosis (hsa04217)
* NOD-like receptor signaling pathway (hsa04621)
* Cytosolic DNA-sensing pathway (hsa04623)
* C-type lectin receptor signaling pathway (hsa04625)

[Classification]
* Target-based classification of drugs > Signaling molecules and receptors > Pattern recognition receptors > NOD-like receptors > NLRP3

[Comment]
* Treatment of cancer and inflammatory disease

[Cross-references]
* CAS: 925206-65-1
* PubChem: 497621133
